One subsystem of iEcDH1_1363, a genome-scale metabolic model of Escherichia coli DH1: 2 reactions and 4 genes.
The model file names no subsystems; reactions are grouped by the subsystem or pathway that their identifiers have in BiGG, VMH, KEGG or MetaCyc, so a group may be only a fragment of its pathway.

1. Penicillin transport via outer membrane porin
   Penicillin G [extracellular space] <=> Penicillin G [periplasm]
   Genes: EcDH1_3366 or EcDH1_2714 or EcDH1_2269 or EcDH1_1443

2. 6 aminopenicillanic acid transport via outer membrane porin
   6 Aminopenicillanic acid [extracellular space] <=> 6 Aminopenicillanic acid [periplasm]
   Genes: EcDH1_3366 or EcDH1_2714 or EcDH1_2269 or EcDH1_1443

Genes: EcDH1_3366, EcDH1_2714, EcDH1_2269, EcDH1_1443

Subsystem: penicillin breakdown